Locomotor activity, decreased
Key event 1389, AOP-Wiki

Level of organisation: Individual
Upstream events: CYP7B activity, inhibition; 7α-hydroxypregnenolone synthesis in the brain, decreased; Dopamine release in the brain, decreased
Downstream events: Decreased, Reproductive Success
Taxa (evidence): Vertebrates
Sex: Mixed (high)

Part of:
- Inhibition of CYP7B activity leads to decreased reproductive success via decreased locomotor activity (AOP 218, as key event)

How it works:
Vertebrate move for a variety of reasons including reproduction, search for food or suitable microhabitat, and escape predator. In birds, newt, and other vertebrates, locomotor activity is cyclic and follows the circadian and/or seasonal rhythm (Saper et al., 2005; Binkley et al., 1971; Chabot and Menaker, 1992).
- Locomotor activity is elevated in quail under daylight and decreases at night, following a circadian cycle. It was shown in bird that locomotor activity was mainly related to maintenance of territory (Wada, 1981; Watson, 1970).
- In newt, locomotor activity is high during breeding season and night time (Nagai et al., 1998).
- In salmon, the maximum locomotor activity is observed during homing migration where fishes swim against the water flow (Gowans et al., 2003).

How it is measured or detected:
Locomotor activity is a measurement of distance per unit of time. Experiment design should take into account the normal seasonal and daily variation of locomotor activity.
To measure locomotor activity, animals can be placed individually in a water-filled aquarium (newts) marked with parallel lines to define sectors. Quantification of total number of lines crossed during a certain amount of time is then measured (Lowry et al., 2001; Moore et al., 1984).
Birds can be put in a soundproof box with a telemetry system implanted to calculate their total distance during the experiment ( or in a box with wire-mesh floor and ceilings and photobeams activated when the animal break the beam (Levens et al., 2001; Tsutsui et al., 2008).

Taxonomic applicability:
Measurement of locomotor activity can be performed on any motile animal.

References:
Gowans A. R. D., Armstrong J. D., Priede I. G. & Mckelvey S. (2003). Movements of Atlantic salmon migrating upstream through a fish-pass complex in Scotland. Ecol. Freshw. Fish 12, 177–189.
Lowry, C.A., Burke, K.A., Renner, K.J., Moore, F.L., and Orchinik, M. (2001). Rapid changes in monoamine levels following administration of corticotropin-releasing factor or corticosterone are localized in the dorsomedial hypothalamus. Horm Behav 39, 195-205.
Moore, F.L., Roberts, J., Bevers, J. (1984). Corticotropin-releasing factor (CRF) stimulates locomotor activity in intact and hypophysectomized newts (Amphibia). J Exp Zool 231, 331-333.
Nagai, K., T. Oishi. T. (1998). Behavioral rhythms of the Japanese newts, Cynops pyrrhogaster, under a semi-natural condition. Int. J. Biometeorol. 41: 105–112.
Levens N., Akins C.K. (2001). Cocaine induces conditioned place preference and increases locomotor activity in Japanese quail. Pharmacol Biochem Behav. 68-1, 71-80
Tsutsui, K., Haraguchi, S., Fukada, Y., and Vaudry, H. (2013). Brain and pineal 7alpha-hydroxypregnenolone stimulating locomotor activity: identification, mode of action and regulation of biosynthesis. Front Neuroendocrinol 34, 179-189.
Tsutsui, K., Inoue, K., Miyabara, H., Suzuki, S., Ogura, Y., and Haraguchi, S. (2008). 7Alpha-hydroxypregnenolone mediates melatonin action underlying diurnal locomotor rhythms. J Neurosci 28, 2158-2167.
Wada, M. (1981). Effects of photostimulation, castration, and testosterone replacement on daily patterns of calling and locomotor activity in Japanese quail. Horm Behav 15, 270-281.
Watson, A. (1970). Territorial and reproductive behaviour of red grouse. J Reprod Fertil Suppl 11, Suppl 11:13-14.